A KEGG ortholog group

[Reactions catalysed]
* Cyclooctat-9-ene-5,7-diol + Reduced acceptor + Oxygen <=> Cyclooctatin + Acceptor + H2O (R12178)

[Pathways]
* Biosynthesis of various other secondary metabolites (map00997)
* Metabolic pathways (map01100)
* Biosynthesis of secondary metabolites (map01110)

[Modules]
* Cyclooctatin biosynthesis, dimethylallyl-PP + isopentenyl-PP => cyclooctatin (M00921)

[Functional classification]
* Enzymes > 1. Oxidoreductases > 1.14  Acting on paired donors, with incorporation or reduction of molecular oxygen > 1.14.99  Miscellaneous > 1.14.99.62  this ortholog

This ortholog is cyclooctatin synthase.
KEGG ortholog K22998
Symbol: cotB4
EC: 1.14.99.62

[Cross-references]
* COG: COG2124

[References]
* Kim SY et al. Cloning and heterologous expression of the cyclooctatin biosynthetic gene cluster afford a diterpene cyclase and two p450 hydroxylases. Chem Biol 16:736-43 (2009) doi:10.1016/j.chembiol.2009.06.007
* Gorner C et al. Identification, characterization and molecular adaptation of class I redox systems for the production of hydroxylated diterpenoids. Microb Cell Fact 15:86 (2016) doi:10.1186/s12934-016-0487-6
